GP VI:Fc Epsilon R1 gamma:Collagen IV complex (GP VI:Fc Epsilon R1 gamma:Collagen IV complex [plasma membrane])
Signalling relations curated in SPIKE. Organism: Homo sapiens.
Generated from Reactome GP_VI_Fc_Epsilon_R1_gamma_Collagen_IV_complex__plasma_membrane_1. Matched to Reactome GP VI:phosphorylated Fc Epsilon R1 gamma:Collagen IV complex [plasma membrane]

- Complex with members: GP VI : Fc Epsilon R1 gamma complex, Collagen I (alpha 1, alpha 1, alpha 2)
- Upstream: GP VI: Fc Epsilon R1 gamma: Collagen IV: SRC activates (+) GP VI:Fc Epsilon R1 gamma:Collagen IV complex by phosphorylation. At the beginning of this reaction, 1 molecule of 'GP VI:Fc Epsilon R1 gamma:Collagen IV complex', and 1 molecule of 'ATP' are present. At the end of this reaction, 1 molecule of 'ADP', and 1 molecule of 'GP VI:phosphorylated Fc Epsilon R1 gamma:Collagen IV complex' are present.

This reaction is mediated by the 'protein-tyrosine kinase activity' of 'GP VI: Fc Epsilon R1 gamma: Collagen IV: SRC'.
Generated from reactome catalysis protein_tyrosine_kinase_activity_of_GP_VI__Fc_Epsilon_R1_gamma__Collagen_IV__SRC__plasma_membrane_ and reaction Src-mediated phoshorylation of FcR1 gamma [Asselin, J 1997, PMID 9028946]